Curated chemical-gene interactions, Comparative Toxicogenomics Database
Organism: organism not stated

Effects on cell and tissue processes:
- [Glycogen affects the reaction [[Glucagon results in increased glycogen catabolic process] which results in increased abundance of Sugar Phosphates]] which affects the degradation of the compound, in Liver (PMID 8931639)

Compound: purine (MeSH C030985)
